MNXR142224: reaction in the MetaNetX namespace

Reaction: Melanin + H2O = indole-5,6-quinone + O2
Not balanced or not checked.
Compounds:
- Melanin (MNXM1370164; seedM:cpd12744), C18H10N2O4, charge 0, SMILES CC1=C([O-])C(=O)C2=C3C(=C[NH+]=C13)C1=C3C2=CNC3=C(C)C(=O)C1=O
- H2O (WATER; mnx:WATER), H2O, charge 0, SMILES [H]O[H]
- indole-5,6-quinone (MNXM5183; chebi:27406), C8H5NO2, charge 0, SMILES O=C1C=C2C=CNC2=CC1=O
- O2 (MNXM735438; chebi:15379), O2, charge 0, SMILES O=O

The same reaction in each source database:
- ModelSEED rxn06809: O2 + Indole-5,6-quinone = H2O + Melanin
